role of erk5 in neuronal survival pathway

Organism: Homo sapiens
Source: BioCarta (as imported by the Pathway Interaction Database) erk5pathway

Outcomes:
- positive regulation of axon extension: activators (+): ERK2 (MAPK1) {active}
- positive regulation of axon extension: activators (+): ERK1 (MAPK3) {active}
- positive regulation of axon extension: activators (+): AKT (AKT1) {active}
- cell survival: activators (+): MEF2 {active}
- cell survival: activators (+): AKT (AKT1) {active}
- cell survival: activators (+): CREB (CREB1) {active}

Steps (the source gives no order; links and order are inferred where one step's product is used by another):

Step 1: Complex assembly
Inputs: neurotrophin [extracellular region] + TRkA (NTRK1)
Outputs: neurotrophin/TRkA
Where:
  neurotrophin = any of neurotrophin 3 (NTF3), BDNF, NGF
  neurotrophin/TRkA = complex of neurotrophin, TRkA (NTRK1)
Followed by: step 18, step 9, step 2, step 14

Step 2
Inputs: neurotrophin/TRkA
Outputs: neurotrophin/TRkA (cy) [cytoplasm]
Where:
  neurotrophin/TRkA (cy) = complex of neurotrophin, TRkA (NTRK1)
Followed by: step 3

Step 3
Inputs: MEK5 (MAP2K5)
Outputs: MEK5 (MAP2K5) {active}
Catalyst: neurotrophin/TRkA (cy) [cytoplasm]
Followed by: step 4

Step 4
Inputs: ERK5 (MAPK7)
Outputs: ERK5 (MAPK7) {active} [cytoplasm]
Catalyst: MEK5 (MAP2K5) {active}
Followed by: step 5

Step 5: Transport
Inputs: ERK5 (MAPK7) {active} [cytoplasm]
Outputs: ERK5 (MAPK7) {active} [nucleus]
Followed by: step 8, step 6

Step 6
Inputs: p90RSK (RPS6KA1)
Outputs: p90RSK (RPS6KA1) {active}
Compartment: nucleus
Catalyst: ERK5 (MAPK7) {active}
Followed by: step 7

Step 7
Inputs: CREB (CREB1)
Outputs: CREB (CREB1) {active}
Compartment: nucleus
Catalyst: p90RSK (RPS6KA1) {active}
Followed by: cell survival

Step 8
Inputs: MEF2
Outputs: MEF2 {active}
Compartment: nucleus
Catalyst: ERK5 (MAPK7) {active}
Where:
  MEF2 = any of MEF2 polypeptide C (MEF2C), MEF2 polypeptide B (BORCS8-MEF2B), MEF2 polypeptide D (MEF2D), MEF2 polypeptide A (MEF2A)
  MEF2 {active} = any of MEF2 polypeptide C (MEF2C), MEF2 polypeptide B (BORCS8-MEF2B), MEF2 polypeptide D (MEF2D), MEF2 polypeptide A (MEF2A)
Followed by: cell survival

Step 9
Inputs: SHC/GRB2/SOS-1
Outputs: SHC/GRB2/SOS-1 {active}
Catalyst: neurotrophin/TRkA
Where:
  SHC/GRB2/SOS-1 = complex of GRB2, SHC (SHC1), Sos1
  SHC/GRB2/SOS-1 {active} = complex of GRB2, SHC (SHC1), Sos1
Followed by: step 10

Step 10
Inputs: RAS (HRAS) + gtp
Outputs: RAS (HRAS) {active} + guanosine diphosphate
Catalyst: SHC/GRB2/SOS-1 {active}
Followed by: step 11

Step 11
Inputs: RAF1
Outputs: RAF1 {active}
Catalyst: RAS (HRAS) {active}
Followed by: step 12

Step 12
Inputs: MEK2 (MAP2K2) + MEK1 (MAP2K1)
Outputs: MEK1 (MAP2K1) {active} + MEK2 (MAP2K2) {active}
Catalyst: RAF1 {active}
Followed by: step 13

Step 13
Inputs: ERK1 (MAPK3) + ERK2 (MAPK1)
Outputs: ERK1 (MAPK3) {active} [cytoplasm] + ERK2 (MAPK1) {active} [cytoplasm]
Catalyst: MEK1 (MAP2K1) {active} | MEK2 (MAP2K2) {active}
Followed by: positive regulation of axon extension, cell survival

Step 14
Inputs: PI3K
Outputs: PI3K {active}
Catalyst: neurotrophin/TRkA
Where:
  PI3K = complex of PI3K regulatory subunit polypeptide 1 (PIK3R1), phosphatidylinositol-4,5-bisphosphate 3-kinase (PIK3CA)
  PI3K {active} = complex of PI3K regulatory subunit polypeptide 1 (PIK3R1), phosphatidylinositol-4,5-bisphosphate 3-kinase (PIK3CA)
Followed by: step 15

Step 15
Inputs: PIP2
Outputs: PIP3
Catalyst: PI3K {active}
Followed by: step 16

Step 16
Inputs: PDK-1 (PDPK1)
Outputs: PDK-1 (PDPK1) {active}
Catalyst: PIP3
Followed by: step 17

Step 17
Inputs: AKT (AKT1)
Outputs: AKT (AKT1) {active}
Catalyst: PDK-1 (PDPK1) {active}
Followed by: positive regulation of axon extension, cell survival

Step 18
Inputs: PLC-gamma (PLCG1)
Outputs: PLC-gamma (PLCG1) {active}
Catalyst: neurotrophin/TRkA

Genes (26): AKT1, BDNF, BORCS8-MEF2B, CREB1, GRB2, HRAS, MAP2K1, MAP2K2, MAP2K5, MAPK1, MAPK3, MAPK7, MEF2A, MEF2C, MEF2D, NGF, NTF3, NTRK1, PDPK1, PIK3CA, PIK3R1, PLCG1, RAF1, RPS6KA1, SHC1, SOS1